Organism: Homo sapiens

Regulation collected from pathway and interaction resources:
E2F4 (Transcription factor E2F4) regulates transcription of [this gene product] [HTRIdb; PMID 17531812]

Intercellular roles and location: cell surface, plasma membrane, receptor, transmembrane

Target: OR10A6
Identifier: Q8NH74
Protein name: Olfactory receptor 10A6